# GHRHR-PICK1 complex

Organism: Homo sapiens
Source: CORUM
Cell line: HEK293 cells
Purification: coimmunoprecipitation
Reference: PMID 23823934

Release of growth hormone (GH) from the somatotroph is regulated by binding GH-releasing hormone (GHRH) to its cognate receptor (GHRHR), one of the members of the G protein-coupled receptor (GPCR) superfamily. Immunostaining data of a stable cell line expressing GHRHR with or without PICK1 suggested the C-terminus of GHRHR promoted cell surface expression of GHRHR and PICK1 affected the kinetics of the cell surface expression of GHRHR. Furthermore, cAMP production assay showed the C-terminus of GHRHR is involved in the regulation of receptor activation, and the interaction of GHRHR with PICK1 may influence intensities of the signal response after ligand stimulation. Thus, the interaction of the C-terminus of GHRHR with PICK1 has a profound role in regulating the trafficking and the signaling of GHRHR (PMID: 23823934).

Subunits (2):
- GHRHR (growth hormone releasing hormone receptor): Growth hormone-releasing hormone receptor
- PICK1 (protein interacting with PRKCA 1): PRKCA-binding protein

Functions: cAMP biosynthetic process; G protein-coupled receptor signaling pathway; growth hormone secretion
